Gene list: LEE_COLD-ICE1_UP
Species: Arabidopsis thaliana
Database: PlantGSEA
Description: Cold Up-regulated Genes Whose Expression is Affected by ice1 (Table S 12 PubmedID:16214899)
Collection: Literature

Genes (237):
AT2G43500, BCB, AT4G01130, RAP2.7, FP6, AT1G32860, DGK2, AT4G22380, AT3G19340, CSDP1, SMAP2, AT4G35510, TET9, ALMT9, AT4G36680, CIPK9, MT2A, AT3G52870, AT3G53810, NIA1, AT1G49450, AtCDC48B, AT4G31980, AT5G66650, AT4G33905,
TIP, SS4, AT1G78070, BCS1, CBF4, ABI5, GolS3, MSS3, ENODL2, DEAR3, EMB2770, SLAH2, AT2G27080, UMAMIT11, AT5G41460, COR15B, PUB23, LEA3, CEJ1, AT1G51090, AT3G16800, ERD14, PERK1, ACA8, AT3G19240,
LEA14, UGT80B1, AT4G12280, PP2-A5, AT5G55970, CP1, AT5G54940, AT1G30960, AT5G54720, AFP1, AT1G75860, AT2G32050, BGLU32, MYBR1, AT2G32190, AT5G17460, ERD4, AT3G17800, ERD10, AT3G20720, EXL4, AT3G55760, BLH4, AT4G01870, AT5G17850,
AT3G57760, AT1G16860, PFK7, AIP2, AT3G58540, ACA1, GORK, AT4G39670, AT5G01200, DI21, JAZ1, WRKY6, PLC5, UGE2, COR47, ADH1, IDD16, CAMBP25, MAPKKK13, AT1G11960, TPPI, NAC053, ATM1, KIN1, PLC4,
GAUT6, PUB9, AT5G18550, AT5G57100, LTI78, HSFC1, AT4G27657, ERD7, AT4G24380, CBL2, SIP1, MEE25, AT3G11420, COR15A, PSK2, AT4G18650, AT3G61260, RAP2.10, CYTC-2, RHA2B, AT5G64870, SUS1, TPPF, SRC2, AT3G28530,
AT1G16850, NRT1.7, WRKY18, WRKY33, AT1G08900, MAN5, AT1G30720, DREB1A, SULTR3;1, BGLU9, YAO, PMZ, EXLA1, VPS2.1, EXO70H4, SZF1, AT2G17280, AT4G18280, ATPMEPCRB, IP5PII, AT2G44200, AT1G14780, AT1G10090, PK1B, TCH2,
AT4G30350, AT1G27200, GBF2, AT5G24570, AT4G33985, AT2G34930, AT1G76580, AT5G17970, AT4G19200, CRF3, AT1G77640, HVA22D, PUB45, AT3G55430, AT5G16200, AT5G01380, MSS1, TMAC2, DIC2, COR413IM1, AT3G10300, AT4G32190, AT5G18400, RbcX1, TPPE,
PSY1, LTI30, GAUT15, CBSX5, AT4G23870, PAP18, WRKY46, NHL3, AT3G09540, AT1G18850, AT5G07310, TCH4, WRKY25, AT2G23120, AT1G19380, AT3G14820, AT3G10930, PLC1, AT1G10410, GBF6, AT3G28310, SYP122, AT4G35320, BGLU25, CYP81D5,
AT1G63880, AT1G79660, AT1G76590, FMO GS-OX4, AT5G46920, TPPG, CAM9, AT1G80130, BAP1, AT5G35735, AT4G16500, STZ, AT4G20830, AT5G55180, NRPD1A, AT4G27280, TOC64-V, AT1G02660, WRKY22, SD1-29, MYC2, APC1, AT2G32210, DGK1, PP2-A11,
AAPT1, VEP1, RHL41, AT5G17350, ERF11, ADF5, AP2, NUC-L2, AT4G12000, NFXL1, AT3G48510, AT2G40350
